methylamine--glutamate N-methyltransferase
Rhea reaction RHEA:15837

Enzyme classification: EC 2.1.1.21, methylamine--glutamate N-methyltransferase
Equation: methylamine + L-glutamate = N-methyl-L-glutamate + NH4(+)
Left side:
- methylamine [methylammonium]: CHEBI:59338; formula CH6N, charge 1; SMILES C[NH3+]
- L-glutamate [L-glutamate(1−)]: CHEBI:29985; formula C5H8NO4, charge -1; SMILES [NH3+][C@@H](CCC(=O)[O-])C(=O)[O-]
Right side:
- N-methyl-L-glutamate [N-methyl-L-glutamate(1−)]: CHEBI:29083; formula C6H10NO4, charge -1; SMILES C[NH2+][C@@H](CCC(=O)[O-])C(=O)[O-]
- NH4(+) [ammonium]: CHEBI:28938; formula H4N, charge 1; SMILES [NH4+]
Reaction SMILES (left to right): C[NH3+].[NH3+][C@@H](CCC(=O)[O-])C(=O)[O-]>>C[NH2+][C@@H](CCC(=O)[O-])C(=O)[O-].[H][N+]([H])([H])[H]
Status: approved, chemically balanced.
Gene Ontology function: GO:0047148 methylamine-glutamate N-methyltransferase activity
Cross-references: MetaCyc 2.1.1.21-RXN; KEGG R01586

Literature: PMID:5905132
